Possible Homo sapiens genes, matched automatically to the figure's text: HGF, NOTCH3, BMP2, RUNX2

Caption: Model showing elevated calcium and/or phosphate up-regulate HGF secretion and c-Met activation in conjunction with activation of the PI3K/Akt signalling pathway, leading to SMC mineralisation, which can be inhibited by AdNK4 treatment. Signalling molecules and osteogenic transcription factors downstream of PI3K/Akt were shown to be involved in HGF/c-Met-induced mineralisation. We also show HGF/c-Met-induced Notch3 activation and using the Notch inhibitor, DAPT, we demonstrate attenuation of calcification suggesting Notch3 signalling involvement in this process. The dotted arrows between c-Met activation and HGF secretion indicate other factors could be associated with c-Met receptor and HGF ligand interaction.
Paper: HGF/c-Met signalling promotes Notch3 activation and human vascular smooth muscle cell osteogenic differentiation in vitro. Yiwen Liu, et al. Atherosclerosis. 2011 Dec;219(2):440-447. PMC3925803, F5
Pathway figure: Model showing elevated calcium and/or phosphate up-regulate HGF secretion and c-Met activation in conjunction with activation of the PI3K/Akt signalling pathway, leading to SMC mineralisation, which can be inhibited by AdNK4 treatment
